A KEGG ortholog group

Diseases:
Cytochrome c oxidase (COX) deficiency (H01368)

Functional classification:
KEGG Orthology (KO) > Brite Hierarchies > Protein families: genetic information processing > Mitochondrial biogenesis
Mitochondrial biogenesis > Mitochondrial DNA transcription, translation, and replication factors > Mitochondrial transcription and translation factors > Other mitochondrial DNA transcription and translation factors

Name of this ortholog: FAST kinase domain-containing protein 5
KEGG ortholog K27757
Symbol: FASTKD5

Genes in model organisms:
Homo sapiens (human): FASTKD5
Mus musculus (house mouse): Fastkd5
Drosophila melanogaster (fruit fly): CG2124
Rattus norvegicus (rat): Fastkd5
Danio rerio (zebrafish): fastkd5

References:
Antonicka H and Shoubridge EA. Mitochondrial RNA Granules Are Centers for Posttranscriptional RNA Processing and Ribosome Biogenesis. Cell Rep 10:920-932 (2015) doi:10.1016/j.celrep.2015.01.030
